Oxidized-flavodoxins (cpd27758) in ModelSEED biochemistry

formula R, charge 0

Synonyms: a flavodoxin (oxidized); an oxidized flavodoxin

MetaCyc Oxidized-flavodoxins

Formed in:
- NADP + H+ + Reduced-flavodoxins <=> NADPH + Oxidized-flavodoxins (rxn19704, EC 1.18.1.2, 1.19.1.1)
- H2O + ATP + 7 H+ + N2 + 6 Reduced-flavodoxins <=> ADP + Phosphate + 2 NH3 + 6 Oxidized-flavodoxins (rxn20288, EC 1.19.6.1)
- 2 H+ + Reduced-flavodoxins + Ribonucleoside-Triphosphates <=> H2O + Deoxy-Ribonucleoside-Triphosphates + Oxidized-flavodoxins (rxn20783)
- CTP + 2 H+ + Reduced-flavodoxins <=> H2O + dCTP + Oxidized-flavodoxins (rxn26471)
- UTP + 2 H+ + Reduced-flavodoxins <=> H2O + dUTP + Oxidized-flavodoxins (rxn26472)
- ATP + 2 H+ + Reduced-flavodoxins <=> H2O + dATP + Oxidized-flavodoxins (rxn26473)
- GTP + 2 H+ + Reduced-flavodoxins <=> H2O + dGTP + Oxidized-flavodoxins (rxn26474)
- S-Adenosyl-L-methionine + Reduced-flavodoxins + PYRUVFORMLY-INACTIVE-CPLX <=> L-Methionine + 5'-Deoxyadenosine + Oxidized-flavodoxins + PYRUVFORMLY-CPLX (rxn27492, EC 1.97.1.4)
- S-Adenosyl-L-methionine + Reduced-flavodoxins + KETOBUTFORMLY-INACT-MONOMER <=> 5'-Deoxyadenosine + Oxidized-flavodoxins + KETOBUTFORMLY-MONOMER (rxn29005, EC 1.97.1.4)
- 4 O2 + 2 L-Arginine + 4 H+ + 3 Reduced-flavodoxins <=> 4 H2O + 2 Citrulline + 2 NO + 3 Oxidized-flavodoxins (rxn40643, EC 1.14.14.47)
- O2 + 2 H+ + Long-Chain-Acyl-ACPs + Reduced-flavodoxins <=> H2O + Oxidized-flavodoxins + 7-Hydroxyacyl-acyl-carrier-proteins (rxn41035)
- 2 S-Adenosyl-L-methionine + Heme + 5 H+ + 2 Reduced-flavodoxins <=> S-Adenosyl-homocysteine + L-Methionine + 5'-Deoxyadenosine + Fe+2 + 2 Oxidized-flavodoxins + (4Z,10Z,14E)-8,12-bis(2-carboxyethyl)-3,7,13,18-tetramethyl-1,2,17-trivinyl-23,24-dihydrobilin (rxn41383, EC 2.1.1.342)
- 2 S-Adenosyl-L-methionine + 2-Demethylmenaquinone 8 + Reduced-flavodoxins <=> S-Adenosyl-homocysteine + L-Methionine + 5'-Deoxyadenosine + Oxidized-flavodoxins + 2-demethyl-8-methylmenaquinone-8 (rxn41820, EC 2.1.1.gk)
- 2 S-Adenosyl-L-methionine + 3 H+ + 2 Reduced-flavodoxins + cytosyl-beta-D-glucuronate <=> CO2 + 2 L-Methionine + 2 5'-Deoxyadenosine + 2 Oxidized-flavodoxins + cytosyl-alpha-L-arabinopyranose (rxn42837)
- 2 O2 + 2 L-hydroxyarginine + Reduced-flavodoxins <=> 2 H2O + 2 Citrulline + 2 NO + Oxidized-flavodoxins (rxn42900)
- O2 + 2 H+ + Reduced-flavodoxins + 7-Hydroxyacyl-acyl-carrier-proteins <=> H2O + Oxidized-flavodoxins + 7-8-Dihydroxyacyl-acyl-carrier-proteins (rxn43357)
- O2 + 2 H+ + 1,8-Cineol + Reduced-flavodoxins <=> H2O + 2-endo-hydroxy-1,8-cineole + Oxidized-flavodoxins (rxn43438, EC 1.14.14.133)
- 2 S-Adenosyl-L-methionine + Demethylmenaquinones + Reduced-flavodoxins <=> S-Adenosyl-homocysteine + L-Methionine + 5'-Deoxyadenosine + Oxidized-flavodoxins + 8-Methyldemethylmenaquinones (rxn45192)
- 16 H2O + 16 ATP + N2 + 4 Reduced-flavodoxins <=> 16 ADP + 16 Phosphate + 2 NH3 + 6 H+ + H2 + 4 Oxidized-flavodoxins (rxn46323, EC 1.19.6.1)
- 2 O2 + 2 L-Arginine + 4 H+ + 2 Reduced-flavodoxins <=> 2 H2O + 2 L-hydroxyarginine + 2 Oxidized-flavodoxins (rxn46336)
- 2 S-Adenosyl-L-methionine + Menaquinone 8 + Reduced-flavodoxins <=> S-Adenosyl-homocysteine + L-Methionine + 5'-Deoxyadenosine + Oxidized-flavodoxins + 8-methylmenaquinone-8 (rxn46481)
- 3 O2 + Long-Chain-Acyl-ACPs + 2 Reduced-flavodoxins <=> 3 H2O + H+ + Pimelyl-[acyl-carrier protein] + 2 Oxidized-flavodoxins + n-Alkanals (rxn47394, EC 1.14.14.46)
- 2 S-Adenosyl-L-methionine + Menaquinone6 + Reduced-flavodoxins <=> S-Adenosyl-homocysteine + L-Methionine + 5'-Deoxyadenosine + Oxidized-flavodoxins + 8-methylmenaquinone-6 (rxn47748)
- O2 + Reduced-flavodoxins + 7-8-Dihydroxyacyl-acyl-carrier-proteins <=> 2 H2O + Oxidized-flavodoxins + n-Alkanals + 7-Oxoheptanoyl-ACPs (rxn47825)
- 2 S-Adenosyl-L-methionine + Menaquinones + Reduced-flavodoxins <=> S-Adenosyl-homocysteine + L-Methionine + 5'-Deoxyadenosine + Oxidized-flavodoxins + 8-Methylmenaquinones (rxn48281)
- 8 H2O + 8 ATP + Ethyne + 2 Reduced-flavodoxins <=> 8 ADP + 8 Phosphate + 4 H+ + Ethylene + H2 + 2 Oxidized-flavodoxins (rxn57495)
- 2 S-Adenosyl-L-methionine + Menaquinones + Reduced-flavodoxins <=> S-Adenosyl-homocysteine + L-Methionine + 5'-Deoxyadenosine + Oxidized-flavodoxins + a 7-methylmenaquinone (rxn58515)
- 2 S-Adenosyl-L-methionine + Reduced-flavodoxins + a 7-methylmenaquinone <=> S-Adenosyl-homocysteine + L-Methionine + 5'-Deoxyadenosine + Oxidized-flavodoxins + a 7,8-dimethylmenaquinone (rxn59740)
- 2 S-Adenosyl-L-methionine + Reduced-flavodoxins + 8-Methylmenaquinones <=> S-Adenosyl-homocysteine + L-Methionine + 5'-Deoxyadenosine + Oxidized-flavodoxins + a 7,8-dimethylmenaquinone (rxn60657)
Consumed in:
- CoA + Pyruvate + Oxidized-flavodoxins <=> CO2 + Acetyl-CoA + H+ + Reduced-flavodoxins (rxn20639, EC 1.2.7.1, 1.2.99.-)
- H2O + 1-Hydroxy-2-methyl-2-butenyl 4-diphosphate + Oxidized-flavodoxins <=> H+ + 2-C-methyl-D-erythritol2-4-cyclodiphosphate + Reduced-flavodoxins (rxn43581, EC 1.17.7.3)
- H2O + Oxidized-flavodoxins + 7-Oxoheptanoyl-ACPs <=> H+ + Pimelyl-[acyl-carrier protein] + Reduced-flavodoxins (rxn45111)